Human ortholog of Drosophila Melted impedes SMAD2 release from TGF-β receptor I to inhibit TGF-β signaling.
Source: Biofactoid, through Pathway Commons. Organism: Homo sapiens.
These relations were computed from reaction records, so a cited paper may support only one of the underlying steps.

Relations between its molecules:
TGFBR1 changes the state of SMAD2 [PMID 8980228, 9136927, 9335507, 9346908, 9346966, 9865696 and 49 more]; SMAD3 [PMID 9335507, 9865696, 10757800, 11100470, 11387212, 11438668 and 8 more].
TGFBR2 changes the state of TGFBR1 [PMID 7774578, 7878020, 8047140, 8947046, 9722540, 11752591 and 7 more].
TGFBR1 controls phosphorylation of SMAD2 [PMID 8980228, 9136927, 9335507, 9346908, 9346966, 9865696 and 48 more]; SMAD3 [PMID 9335507, 9865696, 10757800, 11387212, 11438668, 11739411 and 7 more].
TGFBR2 controls phosphorylation of TGFBR1 [PMID 7774578, 7878020, 8047140, 9722540, 11752591, 11994497 and 4 more].

Genes (4): SMAD2, SMAD3, TGFBR1, TGFBR2